Organism: Homo sapiens

Complexes listed under this subunit:
- Corticosterone_byCYP11B1: [this subunit] x2 [CellChatDB, CellPhoneDB, PDB; PDB:6m7x]

Subunit: CYP11B1